N-ACYL-D-AMINO-ACID (cpd27572) in ModelSEED biochemistry

formula C3H2NO3R2, charge -1; SMILES *C(=O)N[C@H](*)C(=O)[O-]

Synonyms: an N-acylated-D-amino acid

MetaCyc N-ACYL-D-AMINO-ACID

Consumed in:
- H2O + H+ + N-ACYL-D-AMINO-ACID <=> Acids + D-Amino-Acids (rxn18171, EC 3.5.1.81)
- H2O + H+ + N-ACYL-D-AMINO-ACID <=> Carboxylates + D-Amino-Acids (rxn48282, EC 3.5.1.81)